DNA repair map: G2 CC PHASE
Atlas of Cancer Signalling Network. Organism: Homo sapiens.

During this phase the cell prepares to the separation of chromosomes in the M phase. PMID:17303408 PMID:17660363 PMID:7575488 PMID:15279786 ======== References ========

Steps:
1. CDC25B [Nucleus] => CDC25B {phosphorylated at S230, phosphorylated at S151, phosphorylated at S323} [Nucleus] (catalysed by CHEK1 {phosphorylated, active} [Nucleus], CHEK2 {phosphorylated, active} [Nucleus]; Phosphorylation of CDC25A, B or C by CHEK1 and CHEK2 inactivates CDC25, prevents activating de-phosphorylation of CDKs by CDC25 A, B, C and stops cell cycle propagation kegg cell cycle; PMID 20126263, 17568790)
2. CDC25C [Nucleus] => CDC25C {phosphorylated at S216} [Nucleus] (catalysed by CHEK1 {phosphorylated, active} [Nucleus], CHEK2 {phosphorylated, active} [Nucleus]; Phosphorylation of CDC25A, B or C by CHEK1 and CHEK2 inactivates CDC25, prevents activating de-phosphorylation of CDKs by CDC25 A, B, C and stops cell cycle propagation kegg cell cycle; PMID 20126263, 17568790)
3. CDC25B {phosphorylated at S230, phosphorylated at S151, phosphorylated at S323} [Nucleus] => CDC25B [Nucleus]
4. CDC25B [Nucleus] => CDC25B {phosphorylated at S353, active} [Nucleus] (catalysed by AURCA [Nucleus], CDC2*/CycB (CDK1 {phosphorylated at T161}:CyclinB1) [Nucleus], PLK1 {phosphorylated, active} [Nucleus])
5. CDC2*/CycB (CDK1 {phosphorylated at Y14/15, phosphorylated at T161}:CyclinB1) [Nucleus] => CDC2*/CycB (CDK1 {phosphorylated at T161}:CyclinB1) [Nucleus] (catalysed by CDC25B {phosphorylated at S353, active} [Nucleus], CDC25C {phosphorylated at S191, phosphorylated at S198, phosphorylated at S214, active} [Nucleus])
6. CDC25B {phosphorylated at S353, active} [Nucleus] => CDC25B [Nucleus]
7. WEE1 [Nucleus] => WEE1 {phosphorylated} [Nucleus] (catalysed by CDC2*/CycB (CDK1:CyclinB1) [Nucleus], CDC2*/CycB (CDK1 {phosphorylated at T161}:CyclinB1) [Nucleus], PLK1 {phosphorylated, active} [Nucleus])
8. CDC25C [Nucleus] => CDC25C {phosphorylated at S191, phosphorylated at S198, phosphorylated at S214, active} [Nucleus] (catalysed by PLK1 {phosphorylated, active} [Nucleus], CDC2*/CycB (CDK1 {phosphorylated at T161}:CyclinB1) [Nucleus]; Activation by PLK phosphorylation at S191, S198 Activation by CDC2 phosphorylation at S214; PMID 17596790)
9. CDC2*/CycB (CDK1 {phosphorylated at T161}:CyclinB1) [Nucleus] => CDC2*/CycB (CDK1 {phosphorylated at T161, phosphorylated}:CyclinB1) [Nucleus] (catalysed by PKMYT1 {active} [Nucleus])
10. CDC25C {phosphorylated at S216} [Nucleus] => CDC25C [Nucleus]
11. CDC2*/CycB (CDK1:CyclinB1) [Nucleus] => CDC2*/CycB (CDK1 {phosphorylated at Y14/15}:CyclinB1) [Nucleus] (catalysed by WEE1 [Nucleus]; Wee1 phosphorylation of CDC2 keeps the complex inactive)
12. CDC2*/CycB (CDK1 {phosphorylated at Y14/15}:CyclinB1) [Nucleus] => CDC2*/CycB (CDK1 {phosphorylated at Y14/15, phosphorylated at T161}:CyclinB1) [Nucleus] (catalysed by CDK7/CycH*/MNAT1 (CDK7:MNAT1:CyclinH) [Nucleus]; CAK phosphorylation of CDC2 is the first step toward complex activation)
13. CDC2*/CycB (CDK1 {phosphorylated at Y14/15, phosphorylated at T161}:CyclinB1) [Nucleus] => CDC2*/CycB (CDK1 {phosphorylated at Y14/15}:CyclinB1) [Nucleus] (catalysed by CDC14A [Nucleus])
14. CDK1 [Nucleus] + CyclinB1 [Nucleus] => CDC2*/CycB (CDK1:CyclinB1) [Nucleus] (association; requires DNA replicarion [Nucleus])
15. CDC2*/CycB (CDK1:CyclinB1) [Nucleus] => CDK1 [Nucleus] + CyclinB1 [Nucleus] (dissociation)
16. CyclinB1 gene [Nucleus] => CyclinB1 mRNA [Nucleus] (transcription; catalysed by E2F1 [Nucleus])
17. CyclinB1 mRNA [Nucleus] => CyclinB1 [Nucleus] (translation)

Genes: CDK7, MNAT1, CCNH, CDK1, CCNB1, CDC14A, PLK1, PKMYT1, CDC25B, CDC25C, WEE1, CHEK2, CHEK1, E2F1

Outcomes and processes: DNA replicarion